# [N-(6-Aminohexanoyl)]n <=> N-(6-Aminohexanoyl)-6-aminohexanoate
KEGG reaction R10979

Equation:
[N-(6-Aminohexanoyl)]n <=> N-(6-Aminohexanoyl)-6-aminohexanoate

Compounds:
N-(6-Aminohexanoyl)-6-aminohexanoate (C01255, C12H24N2O3)
[N-(6-Aminohexanoyl)]n (C20988, H2O(C6H11NO)n)

Pathways:
Caprolactam degradation (map00930)
Microbial metabolism in diverse environments (map01120)

Enzymes:
6-aminohexanoate-oligomer endohydrolase (EC 3.5.1.117)
6-aminohexanoate-oligomer exohydrolase (EC 3.5.1.46)

Orthologs:
6-aminohexanoate-oligomer exohydrolase (nylB, K01453)
6-aminohexanoate-oligomer endohydrolase (nylC, K19963)

Comment:
exo-type cleavage (ec 3.5.1.46)
endo-type cleavage (ec 3.5.1.117)
